Curated chemical-gene interactions, Comparative Toxicogenomics Database
Organism: organism not stated

The compound results in decreased activity of protein:
- HR96 (PMID 28542405)

Interactions in context:
- the compound inhibits the reaction [SLCO1C1 protein results in increased uptake of Thyroxine] (PMID 38761188)

Compound: Triclosan (MeSH D014260)
